RHEA:77879: fructosyl amine oxidase (fructosamine-forming)

Enzyme classification: EC 1.5.3.26, fructosyl amine oxidase (fructosamine-forming)
Equation: an N-(1-deoxy-beta-D-fructopyranos-1-yl)amine + O2 + H2O = (1-deoxy-D-fructos-1-yl)amine + an aldehyde + H2O2
Left side:
- an N-(1-deoxy-beta-D-fructopyranos-1-yl)amine [N-(1-deoxy-β-D-fructopyranos-1-yl)amine(1+)]: CHEBI:228143; formula C7H15NO5R, charge 1; SMILES *C[NH2+]C[C@@]1(O)OC[C@@H](O)[C@@H](O)[C@@H]1O
- O2 [dioxygen]: CHEBI:15379; formula O2, charge 0; SMILES O=O
- H2O [water]: CHEBI:15377; formula H2O, charge 0; SMILES O
Right side:
- (1-deoxy-D-fructos-1-yl)amine [(1-deoxy-D-fructos-1-yl)amine(1+)]: CHEBI:228165; formula C6H14NO5, charge 1; SMILES [NH3+]CC(=O)[C@@H](O)[C@H](O)[C@H](O)CO
- an aldehyde [aldehyde]: CHEBI:17478; formula CHOR, charge 0; SMILES *C=O
- H2O2 [hydrogen peroxide]: CHEBI:16240; formula H2O2, charge 0; SMILES OO
Reaction SMILES (left to right): *C[NH2+]C[C@@]1(O)OC[C@@H](O)[C@@H](O)[C@@H]1O.O=O.[H]O[H]>>[NH3+]CC(=O)[C@@H](O)[C@H](O)[C@H](O)CO.*C([H])=O.[H]OO[H]
Status: approved, chemically balanced.
Cross-references: MetaCyc RXN-22786; KEGG R13027
General form of 4 reaction(s):
- N-(1-deoxy-beta-D-fructopyranos-1-yl)glycine + O2 + H2O = (1-deoxy-D-fructos-1-yl)amine + glyoxylate + H2O2 (RHEA:77887)
- N(2)-(1-deoxy-beta-D-fructopyranos-1-yl)-L-lysine + O2 + H2O = (1-deoxy-D-fructos-1-yl)amine + 6-amino-2-oxohexanoate + H2O2 (RHEA:77891)
- N(6)-(1-deoxy-beta-D-fructopyranos-1-yl)-L-lysine + O2 + H2O = (1-deoxy-D-fructos-1-yl)amine + (S)-2-amino-6-oxohexanoate + H2O2 (RHEA:77895)
- N-(1-deoxy-beta-D-fructopyranos-1-yl)-L-6-aminohexanoate + O2 + H2O = (1-deoxy-D-fructos-1-yl)amine + 6-oxohexanoate + H2O2 (RHEA:77899)

Literature: PMID:7814378, PMID:8955117
